Possible Homo sapiens genes, matched automatically to the figure's text: AIFM1, MAPK8, MAPK12, NPY, MAPK9, MAPK14, TIPARP, MAPK11, MAPK10, MAPK13, MAPK3, MAPK1

Caption: A. Under normoxic conditions Ewing sarcoma cells constitutively express NPY and its Y1R and Y5R. Paradoxically, this autocrine loop is able to stimulate non-apoptotic programmed cell death mediated by the poly (ADP-ribose) polymerase 1/apoptosis inducing factor (PARP-1/AIF) pathway.B. Functions of NPY in Ewing sarcoma reverse under hypoxic conditions. Hypoxia further up-regulates expression of NPY and Y5R, induces expression of Y2R and stimulates activity of dipeptidyl peptidase IV (DPPIV), the enzyme converting NPY to a selective Y2R/Y5R agonist, NPY3-36. These hypoxia-induced changes lead to over-activation of the NPY/Y2R/Y5R pathway, resulting in proliferation and migration of Ewing sarcoma cells. Notably, these changes are the most apparent in Ewing sarcoma cancer stem cells (CSCs), known to be responsible to the tumor progression to a chemoresistant and metastatic phenotypes, implicating a role for the peptide in these processes.
Paper: Neuropeptide Y (NPY) in tumor growth and progression: lessons learned from pediatric oncology. Jason Tilan, et al. Neuropeptides. ;55:55-66. PMC4755837, F2
Pathway figure: Neuropeptide Y (NPY) in tumor growth and progression: lessons learned from pediatric oncology
